# GGTLC2
Organism: Homo sapiens
Identifier: Q14390
Protein name: Glutathione hydrolase light chain 2

Regulation collected from pathway and interaction resources:
E2F4 (Transcription factor E2F4) regulates transcription of GGTLC2 [HTRIdb; PMID 17531812]

Intercellular roles and location: transmembrane